Enzyme class EC 1.22.-.-: Oxidoreductases > Acting on halogen in donors

Members:

- EC 1.22.1.-: With NAD(+) or NADP(+) as acceptor
